Regulon: Cobalamin regulon
Species: Brucella melitensis 16M
Database: RegPrecise 3
Biological process: Cobalamin biosynthesis
Effector: Adenosylcobalamin
Regulator family: RF00174
Regulog: Cobalamin - Rhizobiales
Regulator type: RNA regulatory element
Size: 17 genes in 4 operons
Method: comparative genomics reconstruction; positions are relative to the first gene's start codon

Regulated operons:
- btuF-btuC-btuD. Element: CGTAATACCGTCATG... at -431 (score 126.1). Genes: btuF (BMEII0535): Vitamin B12 ABC transporter, B12-binding component BtuF; btuC (BMEII0536): Vitamin B12 ABC transporter, permease component BtuC; btuD (BMEII0537): Vitamin B12 ABC transporter, ATPase component BtuD.
- nrdH-nrdI-nrdE-nrdF. Element: TACCATATCTTGTGT... at -554 (score 120.9). Genes: nrdH (BMEII0932): Glutaredoxin-like protein NrdH, required for reduction of Ribonucleotide reductase class Ib; nrdI (BMEII0931): Ribonucleotide reduction protein NrdI; nrdE (BMEII0930): Ribonucleotide reductase of class Ib (aerobic), alpha subunit (EC 1.17.4.1); nrdF (BMEII0929): Ribonucleotide reductase of class Ib (aerobic), beta subunit (EC 1.17.4.1).
- btuB1-btuF1-btuC1-btuD1. Element: CGCAATTTTCAGGAG... at -447 (score 108.6). Genes: btuB1 (BMEI0657): Outer membrane cobalamin receptor protein; btuF1 (BMEI0658): Vitamin B12 ABC transporter, B12-binding component BtuF; btuC1 (BMEI0659): Vitamin B12 ABC transporter, permease component BtuC; btuD1 (BMEI0660): Vitamin B12 ABC transporter, ATPase component BtuD.
- cbtB-cbtA-cobU-cobW-cobN-btuR. Element: TGTCAAACCATGTGA... at -299 (score 80.3). Genes: cbtB (BMEI0691): Putative cobalt transporter, subunit CbtB; cbtA (BMEI0692): Predicted cobalt transporter CbtA; cobU (BMEI0693): Adenosylcobinamide-phosphate guanylyltransferase (EC 2.7.7.62); cobW (BMEI0694): CobW GTPase involved in cobalt insertion for B12 biosynthesis; cobN (BMEI0695): CobN component of cobalt chelatase involved in B12 biosynthesis; btuR (BMEI0696): Cob(I)alamin adenosyltransferase (EC 2.5.1.17).
